# Ache, acetylcholinesterase (Macaca mulatta)

Lipid-related gene in the LIPID MAPS Proteome Database (LMP012799). Gene ID 83817. UniProt P37136.

Alternate names: acetylcholinesterase; glycolipid-anchored form of acetylcholinesterase;
Map Location: chromosome:12
EC Number: 3.1.1.7
Summary: catalyzes the hydrolysis of acetylcholine to choline and acetate; plays a role in neuronal development and synapse formation [RGD, Feb 2006]
KEGG pathways: Cholinergic synapse; Glycerophospholipid metabolism
GO function: acetylcholine binding (IDA); acetylcholinesterase activity (IDA); choline binding (IDA); cholinesterase activity (IBA)
GO process: acetylcholine catabolic process (IDA); acetylcholine metabolic process (IMP); choline metabolic process (IDA); neuron death (IMP); positive regulation of axonogenesis (IMP); positive regulation of dendrite morphogenesis (IMP); synapse assembly (IMP); synaptic transmission, cholinergic (IBA)
GO component: Golgi apparatus (IDA); anchored component of membrane (IEA); axon (IDA); cell junction (IEA); cell surface (IDA); cytoplasm (IDA); dendrite (IDA); endoplasmic reticulum lumen (IDA); extracellular space (IBA); neuromuscular junction (IBA); neuron projection (IDA); neuronal cell body (IDA); nuclear envelope (IDA); perinuclear region of cytoplasm (IDA); plasma membrane (IDA); postsynaptic membrane (IDA); presynaptic membrane (IDA); rough endoplasmic reticulum (IDA); synapse (IDA)
Domains: Acetylcholinesterase, tetramerisation domain; Alpha/Beta hydrolase fold; Carboxylesterase type B, active site; Carboxylesterase type B, conserved site; Carboxylesterase, type B; Cholinesterase